MNXR192113: Coniferin beta-D-glucosidase

Reaction: alpha-D-glucose + (E)-coniferol = 4-O-(beta-D-glucosyl)-(E)-coniferol + H2O
Mass and charge balanced.
Compounds:
- alpha-D-glucose (MNXM1105027; chebi:17925), C6H12O6, charge 0, SMILES OC[C@H]1O[C@H](O)[C@H](O)[C@@H](O)[C@@H]1O
- (E)-coniferol (MNXM880; chebi:17745), C10H12O3, charge 0, SMILES COC1=CC(/C=C/CO)=CC=C1O
- 4-O-(beta-D-glucosyl)-(E)-coniferol (MNXM2362; chebi:16220), C16H22O8, charge 0, SMILES COC1=CC(/C=C/CO)=CC=C1O[C@@H]1O[C@H](CO)[C@@H](O)[C@H](O)[C@H]1O
- H2O (WATER; mnx:WATER), H2O, charge 0, SMILES [H]O[H]
EC numbers: 3.2.1.126 (coniferin beta-glucosidase)

The same reaction in each source database:
- ModelSEED rxn15349 (Coniferin beta-D-glucosidase; R02595): H2O + Coniferin = Coniferol + alpha-D-Glucose
